Kinetic measurements of one enzymatic reaction
Lactobacillus leichmannii: ribonucleoside-triphosphate reductase (EC 1.17.4.2), rtpR (Q59490). Source: Cobamides and ribonucleotide reduction. V. A kinetic study of the ribonucleoside triphosphate reductase of Lactobacillus leichmannii (PMID 4381877).
  - forward direction; cofactor Coenzyme B12; concentration(Coenzyme B12) 4e-06 M, Km(Dihydrolipoate) 0.01 M, concentration(GTP) 0.003 M

Reaction: GTP + Dihydrolipoate <-> H2O + dGTP + Lipoate (SABIO-RK)